MNXR149520: (gibberellin-1),2-oxoglutarate:oxygen oxidoreductase (2beta-hydroxylating)

Reaction: gibberellin A29 (MNXM1363860) = Gibberellin A29-catabolite (MNXM8624)
Not balanced or not checked.
EC numbers: 1.14.11.13 (gibberellin 2beta-dioxygenase)

The same reaction in each source database:
- KEGG R06344 ((gibberellin-1),2-oxoglutarate:oxygen oxidoreductase (2beta-hydroxylating)): Gibberellin A29 <=> Gibberellin A29-catabolite
